Compound: 4-Methylumbelliferone sulfate
KEGG compound C11585
Also called: 4-Methylumbelliferyl sulfate

Properties
* Formula: C10H8O6S
* Exact mass: 256.0042
* Mol weight: 256.2319

Cross-references
* CAS: 25892-63-1
* PubChem: 13750
* ChEBI: 1905
* PDB-CCD: MUX[PDBj]
* NIKKAJI: J387.587C
